Category: Mitochondrial pyruvate carrier (MPC) (TC 2.A.105)
Organism: Homo sapiens
Source: UniProt family, family

Members (3):
1. MPC1, MPC1L, MPC2